Regulon: THI2 regulon
Organism: Saccharomyces cerevisiae S288c
Source: YEASTRACT+
Targets: 804 genes: 67 with DNA binding evidence, 747 with expression evidence, 10 with both
Sign: positive means that the factor raises the gene's expression
Systematic name: YBR240C
Product: Thi2p

Chip-on-chip (direct evidence; Lee 2002, PMID 12399584). Strain S288c. Condition: YPD medium; mid-log phase. Genes bound (22):
YCR018C-A, MAK32, CSN9, PCF11, PRP3, YER076C, YER079W, FAU1, MND1, YGL177W, RPN14, AZR1, YGR273C, CAB4, TCD1, RCY1, PRP21, SMC4, ATG17, PET111, CTR9, TUM1

Chip-on-chip (direct evidence; Harbison 2004, PMID 15343339). Strain S288c. Condition: YPD medium; mid-log phase. Genes bound (5):
CSN9, NVJ3, PRP3, CAB4, CWC22

ChIP (direct evidence; Nosaka 2012, PMID 22404710). Strain S288c. Condition: glucose medium with thiamine. Genes bound (2):
THI4, THI20

Chip-on-chip (direct evidence; Harbison 2004, PMID 15343339). Strain S288c. Genes bound (44):
PHO5, PBY1, YCR018C-A, MAK32, MAK31, THI3, YDR048C, GPI19, THI74, LRS4, EMI1, RML2, FCY22, SNO3, SNZ3, GPG1, ERG26, ENV11, UPF3, UPA1, ARN2, ARN1, EFM1, OYE2, CAL4,
PTR2, THI73, SSL1, YLR235C, YLR236C, THI7, YLR334C, SPO20, SNO2, SNZ2, THI20, THI21, LEA1, THI22, MIX23, ECM15, ARG3, YMR050C, YMR051C

Northern blot - wt vs TF mutant (indirect evidence; Llorente 2000, PMID 10869563). Strain S288c. Genes regulated, sign not stated (1):
TNA1

Northern blot - wt vs TF mutant (indirect evidence; Llorente 2000, PMID 10869563). Strain S288c. Condition: 10nM Thiamine. Genes positively regulated (1):
THI73

 (Llorente 2000, PMID 10869563). Strain S288c. Genes regulated, sign not stated (3):
THI20, THI21, THI22

 (Rodríguez-Navarro 2002, PMID 12271461). Strain S288c. Genes regulated, sign not stated (3):
SNZ3, SNO2, SNZ2

lacZ - wt vs TF mutant (indirect evidence; Nosaka 2005, PMID 16194233). Strain NKC19. Condition: Cells were grown in minimal medium with 10nM (low-thiamin medium). Genes positively regulated (3):
PHO3, THI2, THI3

lacZ - wt vs TF mutant (indirect evidence; Nosaka 2005, PMID 16194233). Strain NKC19. Condition: Cells were grown in minimal medium with 1 microM (high-thiamin medium). Genes positively regulated (3):
PHO3, THI2, THI3

Microarray analysis - wt vs TF mutant (indirect evidence; Mojzita 2006, PMID 16850348). Strain BY4741. Condition: Cells grown in thiamine-depleted yeast defined medium supplemented with amino acids and ethanol (3%) as carbon source. Genes positively regulated (22):
PHO3, AMN1, TOS1, THI2, PET18, THI13, HXT7, HXT6, THI74, ITR1, SAM2, THI5, THI4, SCW4, DSE2, INO1, THI11, THI73, CTS1, THI12, THI20, THI6

Microarray analysis - wt vs TF mutant (indirect evidence; Mojzita 2006, PMID 16850348). Strain BY4741. Condition: Cells grown in thiamine-containing (1 microM) yeast defined medium supplemented with amino acids and ethanol (3%) as carbon source. Genes negatively regulated (9):
SDH4, CRH1, SDH3, SDH2, NCW2, CYT1, WTM1, RPS9A, HTB2

Microarray analysis - wt vs TF mutant (indirect evidence; Mojzita 2006, PMID 16850348). Strain BY4741. Condition: Cells grown in thiamine-containing (1 microM) yeast defined medium supplemented with amino acids and ethanol (3%) as carbon source. Genes positively regulated (7):
HXT7, HXT6, SCW4, DSE2, CTS1, ALD3, PET9

Microarray analysis - wt vs TF mutant (indirect evidence; Mojzita 2006, PMID 16850348). Strain BY4741. Condition: Cells grown in thiamine-depleted yeast defined medium supplemented with amino acids and ethanol (3%) as carbon source. Genes negatively regulated (1):
SDH2

Microarray analysis - wt vs TF mutant (indirect evidence; Reimand 2010, PMID 20385592). Strain S288c. Condition: YPD medium; mid-log phase. Genes negatively regulated (2):
YML094C-A, ABP140

Enzyme activity - wt vs TF mutant (indirect evidence; Kawasaki 1990, PMID 2170344). Strain S288c. Genes regulated, sign not stated (2):
THI5, THI4

Enzyme activity - wt vs TF mutant (indirect evidence; Stout 1990, PMID 2170345). Strain S288c. Condition: Wickerham synthetic medium supplemented with 10E-8 M thiamine. Genes positively regulated (1):
THI4

Enzyme activity - wt vs TF mutant (indirect evidence; Chesley 1990, PMID 2170346). Strain S288c. Condition: Wickerham synthetic medium supplemented with 10E-8 M thiamine. Genes positively regulated (1):
THI5

RT-PCR - wt vs TF mutant (indirect evidence; Wei 2018, PMID 29686730). Strain CEN.PK 113-5D . Condition: Glucose-xylose co-fermentation. Genes negatively regulated (5):
RPL22B, RPL9A, RPL7A, RPL22A, RPL7B

YFP - wt vs TF mutant (indirect evidence; PMID 37285346). Strain DC3. Condition: SD medium without thiamine. Genes negatively regulated (2):
PDC1, PDC5

YFP - wt vs TF mutant (indirect evidence; PMID 37285346). Strain DC3. Condition: SD medium with thiamine. Genes negatively regulated (1):
PDC1

Microarray analysis - WT vs TF Deletion (indirect evidence; Reimand 2010, PMID 20385592). Strain BY4741; S288C; R1158. Condition: Standard YPD conditions Dataset ewxtracted from The Longhorn Array Database (LAD). Transcription factor gene deletion. Genes negatively regulated (405):
YBR090C, TIM12, CMD1, YSY6, SEC66, RPS6B, AIM4, ERV15, GPX2, DUT1, SRB6, MIC12, MRPL37, SDH8, MRPL27, FYV5, GRX1, BUD3, CWH36, MRPL32, RIM1, YCR043C, TAH1, IMG2, AHC2,
YCR087W, YCR090C, HMRA1, YCR097W-A, OST4, NHP2, RPL35A, RPL41A, DLD2, RPL35B, RPL41B, RPS16B, RPP1A, RPL31A, UBC9, RPS29B, USO1, MRP10, EMC10, AIM7, RPS13, PAA1, SSS1, RRP1, MRX14,
RUB1, CSN9, YDR209C, HTB1, HTA1, CHL4, PHM6, TIM11, FCF1, CNL1, FRQ1, ATP17, LSM6, YDR396W, NCB2, RRP17, RPL12B, BNA7, RPS17B, RPS18A, GUK1, MFA1, RPL27B, RPL37B, SMT3,
GRX2, BUD16, MNN1, NOP16, NTF2, SBH2, HMF1, RPL23B, RPS26B, LSM5, CHD1, FAU1, RPL22B, STE2, SMX2, YPI1, MIC19, RPL29, EMC4, COX13, RPS26A, RPL28, YGL102C, MMS2, MPC1,
RPB9, AGA2, RPL24A, RPL30, CGR1, LEU1, TFG2, VMA7, RPS25A, POP6, RPL26B, ACB1, SPT4, YGR064W, RPL11B, YGR114C, YGR115C, RPS23A, RPL24B, TIM13, YGR182C, TRX2, RSM27, RTT102, PXR1,
RPL14B, TIM10, RPL27A, RPS27B, CUP1-1, CUP1-2, NOP10, LRP1, SPL2, RPL42B, RPC10, MRPL6, BAT1, VTH1, AIM20, RPL40A, TPM2, RPL16A, RRT14, NUP159, SDS3, RPS24B, RPL34B, EMC5, HIS6,
SNL1, BAR1, URM1, BET1, SEC11, RPS22A, BUD19, GON7, ATG27, YJL152W, RPS21B, ALB1, ISY1, APS2, RPA12, TMH11, STE18, YJR087W, RPL43B, VPS25, SOD1, TIM8, YJR146W, URA1, STE6,
YKT6, EBP2, YKL169C, ELF1, RPS27A, MRPL31, CMC1, SRP21, OAC1, UTP11, YKL069W, YNK1, TOA2, MDM35, MRT4, SFT1, RPL14A, MRP17, RPS21A, RPL40B, COF1, LDB18, EMC6, COX17, SDO1,
SNF7, COX12, TRX1, FCF2, RPL22A, BUD28, SND2, SPC3, FYV7, LCL2, YLR125W, SMD3, RPS31, APS1, RPL37A, YKE2, RSA3, TOP3, SSP120, YPT6, TMA7, RPS28B, SMD2, RPS30A, SEC72,
UBC12, RPL38, RPS25B, GAS2, RPL26A, DIC1, YLR349W, YLR365W, RPS22B, RPS29A, COX8, DUS4, RPL31B, URA4, RPN13, TSR2, LSM3, FMP27, YML108W, GIM5, YML084W, ATP18, SPC2, RCF1, RPS18B,
RPS17A, MRPL39, YPT7, AIM34, IMP2, IOC4, TVP18, SDD2, MED11, ERG29, CIN4, RPL36A, MRPL44, RPS10B, TAF9, RPL20A, YMR245W, COX7, TIF11, MRPL33, GOT1, KRI1, MRPS18, RPS19B, ATX1,
GIS2, SUI1, MRX7, YNL184C, RPS3, RPL42A, IGO1, YNL150W, PGA2, LSM7, YNL146W, FPR1, NOP15, SWS2, TOM7, OCA2, GPI15, HHF2, HUB1, RSM19, CSS3, PSF3, NOP8, RIB4, RPL25,
MDH2, RPS19A, ZEO1, ATP19, SDH5, RPS15, MIM1, HTZ1, RPB11, TSR3, HSP10, SFM1, TOM6, BUD21, VPS21, RPS7A, OST2, RPS30B, TOA1, YOR203W, RPB10, RPB8, YOR225W, ISU2, RPL33B,
DFR1, PUS7, TMA16, NAT5, CDC31, HNT3, RBL2, CAF20, YOR277C, YOR283W, RDL1, RDL2, RPS10A, BIL1, RRG7, YOR309C, RPL20B, SNC2, SNX3, RPS12, ATP15, ACM1, RPL36B, YAR1, CHP1,
RTC6, CTI6, OYE3, DAP1, SET6, NOP53, POC4, RPL33A, YPL142C, RDS2, DPC25, YPL071C, YPL044C, NOP4, MET31, EGD1, MRPS16, RET3, MRX21, DSS4, ATP20, ERV2, YPR039W, RPL43A, YPR044C,
YPR050C, MAK3, NHP6A, YPR053C, FCY1, LTP1, BOL3, YAL045C, POP5, SNC1, MIX23, RPL32, SCS22, MRP21, RPL23A, YBL062W, IAI11, ERD2, YBL028C, RPL19B, LSM2, POP8, HTA2, HTB2, NTH2,
HHF1, HHT1, ALG14, RPL19A, YER087C-A

Microarray analysis - WT vs TF Deletion (indirect evidence; Reimand 2010, PMID 20385592). Strain BY4741; S288C; R1158. Condition: Standard YPD conditions Dataset ewxtracted from The Longhorn Array Database (LAD). Transcription factor gene deletion. Genes positively regulated (308):
VID24, TEF2, ADH5, SSE2, YPC1, GDT1, PGI1, YBR197C, SAF1, SSH1, SNF5, HMLALPHA1, FUS1, LEU2, NFS1, ILV6, PGK1, YCR013C, YCR023C, MATALPHA1, THR4, SOL2, ABP1, ADY3, PTP1,
SSB1, YDL218W, YDL211C, YCX1, YDL187C, YDL186W, PCL9, PHO2, ARP2, YDL026W, RPL4B, LYS14, ARO3, PPH3, SED1, SHU2, GIS1, VBA4, SEC1, YDR187C, CCT6, NUP42, HEM1, LYS4, EXG2,
AKR1, DPL1, NPL3, SAM2, CAB1, GLY1, ANP1, MIT1, SAH1, HOM3, FCY2, FCY21, ILV1, DSE1, OXA1, BEM2, PDA1, YFL067W, TUB2, FRS2, SAD1, YFR006W, PES4, DUG1, COS12,
ZRT1, VRG4, NUP49, RSM23, ARC1, MF(ALPHA)2, HNM1, AFT1, SDS23, SCW11, ERG4, CAX4, THI4, CYS4, RNR4, TYS1, CRH1, TDH3, ZPR1, RPS0A, ENO1, SCW4, YOR1, BGL2, ZUO1,
YHL041W, GUT1, STE20, THR1, ERC1, SSZ1, TRM5, DMA1, EPT1, CHS7, DSE2, ENO2, GND1, PFS1, GPI16, ERG9, FLO5, YHR214W, YHR214W-A, SUC2, UBP7, RRD1, TAO3, SIM1, SLM1,
MET30, YIR016W, LYS1, YJL206C, HSP150, CIS3, YJL118W, SAG1, TDH2, MIR1, ABM1, TDA4, STE24, ATP2, YJR124C, PMT4, HMS2, BAT2, STE3, YKL177W, ZRT3, PIR1, PIR3, YKL162C-A, TEF4,
FBA1, ELM1, IXR1, LAC1, AUR1, YKR012C, PRY2, UTH1, NAP1, TIF1, ECM4, MSA2, SRP40, PTR2, YLL066C, YCT1, DPS1, PSR1, AFB1, YLR041W, PDC1, ERG3, FRS1, ALT1, CHA4,
PDC5, STM1, YLR161W, YLR177W, SAM1, TUB4, YLR217W, THI7, EXG1, YLR302C, MET17, ACO1, NKP2, MID2, YLR339C, RPP0, ELO3, YLR374C, YLR379W, CCW14, MRPL4, ERG13, PHO84, VAN1, CTK3,
BUL2, TUB1, CMP2, IMD4, PLB2, ANY1, HXT2, MSN2, ADH3, PGM2, YMR155W, GAS3, FMP42, ADH2, ERR3, KRE1, MCK1, YNL285W, WSC2, PRM1, LYP1, NRD1, LAP3, ALG9, YNL190W,
TDA7, GIM3, INN1, YNL115C, EOS1, NIS1, SUN4, YNL057W, POR1, LAP2, YNL017C, PUB1, AGA1, HOL1, MAN2, SPO21, ADH1, TOS7, SLG1, ALG8, NRT1, LPX1, OST3, ORT1, VPS17,
YOR170W, FYV12, SPR1, THI72, MCT1, HES1, SRL1, YOR248W, OSW1, SLY41, FAA1, PMT3, FRT1, PYK2, MEK1, FIT2, ERR1, ERR2, FEX2, FLC1, MF(ALPHA)1, SVS1, KES1, SSU1, RLM1,
GPI2, RGL1, TIM50, DIG1, CAM1, PMA2, CMR3, TIP41, KRE6, PMT2, FUN26, CYS3, MDM10, YAR062W, YAR064W, YAR068W, ALG3, PIN4, HEK2, FUS3, IPP1, CDS1, RPL4A, TIP1, LAS21,
TDH1, LYS20, IMP21, YGR109W-A, LYS21, MIP6, AAP1, YAL069W
